Organism: Homo sapiens

Ligands in cell-cell communication lists:
- 24-Epibrassinolide: listed by MetaLinksDB; metabolite binding; score 360
- ADP: listed by MetaLinksDB; metabolite binding; score 360
- Adenosine triphosphate: listed by MetaLinksDB; metabolite binding; score 413
- Glycerol: listed by MetaLinksDB; metabolite binding; score 224
- L-Fucose: listed by MetaLinksDB; metabolite binding; score 345
- PG(16:0/18:0): listed by MetaLinksDB; metabolite binding; score 370
- Polyethylene glycol: listed by MetaLinksDB; metabolite binding; score 413
- Sodium: listed by MetaLinksDB; metabolite binding; score 286

Receptor: ADGRA3
Protein name: Adhesion G protein-coupled receptor A3